Molybdopterin biosynthesis in Caulobacter sp. (strain K31)

Class: Cofactor biosynthesis

Member: Cyclic pyranopterin monophosphate synthase, gene moaC (Caul_0060), UniProt B0T229, EC 4.6.1.17
  (8S)-3',8-cyclo-7,8-dihydroguanosine 5'-triphosphate = cyclic pyranopterin phosphate + diphosphate [RHEA:49580]
  Evidence for the pathway: by sequence model
